Exploring kinase-substrate interactions of proteins using KiNet
A web portal for exploring kinase-substrate interactions. John A. P. Sekar, et al. NPJ Syst Biol Appl. 2024;10(NA). PMC11450209, F3

The Proteins tab displays all interactions of a selected protein. a Interactions of the kinase BRAF. Outgoing edges point to proteins phosphorylated by BRAF, such as MAP2Ks and non-kinases EEF1As and SLC9A1. Incoming edges indicate kinases that phosphorylate BRAF such as AKTs as well as downstream MAPKs. b Interactions of the non-kinase SLC9A1. Incoming edges indicate interactions with multiple kinases such as BRAF, AKT1 and ROCK1. The Custom protein sets tab lets the user specify any set of proteins within which to visualize interactions. The user can expand the network by selecting the option to include proteins adjacent to the selected set. c EGFR-INSR crosstalk. A custom set of proteins focused on overlap between EGFR and INSR pathways. d Comparing RAF kinases. The expanded network for the custom set of BRAF and RAF1 can be used to elucidate their shared versus exclusive interactions. e Comparing EEF1A proteins. The expanded network for the custom set of EEF1A1 and EEF1A2 shows the differences in the interactions they have with various kinases

Possible Homo sapiens genes, matched automatically to the figure's text: PAK1, BAD, AKT1, AKT3, ROCK1, MAPK1, PRKCD, SLC9A1, MAPK14, MAPK3, TTK, BRAF, ROCK2, PRKAA1, NANOG, EEF1A1, EEF1A2, PRKACA, MAP2K2, RPS6KA1, SGK1, MAP2K1, EGFR, INSR, GAB1, PTPN1, IRS1, PASK, PINK1, TGFBR1, RAF1, MAP3K7, MAPK8, KSR1, PAK3, PAK2, PPP1R12A, LATS1, SRC, MYC, PAK6, KLF10, JAK2
